Pathway figure: Sirtuins as Metabolic Regulators of Immune Cells Phenotype and Function
Paper: Sirtuins as Metabolic Regulators of Immune Cells Phenotype and Function. Lídia Fortuny, et al. Genes (Basel). 2021 Nov;12(11):1698. PMC8618532, F2
Possible Homo sapiens genes, matched automatically to the figure's text: IL4, MTOR, SIRT3, BATF, SIRT1
Possible Mus musculus genes, matched automatically to the figure's text: Tcd4, Il4, Mtor, Sirt3, Batf, Sirt1

Caption: Sirtuins link T cell metabolism and differentiation. (A) Differentiation of T CD4+ naïve cell (in blue) into Th9 cells (in green) is accompanied by a decrease in SIRT1 expression, releasing its inhibitory action on the mTOR/HIF1α axis and leading to an increase in aerobic glycolysis and IL9 expression. Differentiation into Treg cells (in orange) is associated with an increase in SIRT3 expression and oxidative phosphorylation, which supports their suppressive function. (B) Accumulation of resting memory CD8+ T cells (in violet) during aging or chronic infection is linked to a decrease in SIRT1 expression and the concomitant upregulation of glycolysis. Epigenetic silencing of SIRT1 expression by BATF also drives metabolic changes associated with effector CD8+ T cell differentiation (in beige). Red arrows indicate upregulation (up arrows) or downregulation (down arrows) induced by indicated stimuli. Red “X” indicate block of the depicted pathway regulated by sirtuins.
